IKBKB (inhibitor of kappa light polypeptide gene enhancer in B-cells, kinase beta)
Signalling relations curated in SPIKE. Organism: Homo sapiens.

Member of: IKK (complex)
Upstream: mir-199a inhibits (-) IKBKB [Chen 2008, PMID 18408758]
Upstream: CASP3 inhibits (-) the regulation of IkB by IKK by proteolytic processing, acting on IKBKB [Barkett 1997, PMID 9367996]
Upstream: SRC activates (+) IKBKB by phosphorylation [Huang 2003, PMID 12707358]
Upstream: TBK1 activates (+) IKBKB by phosphorylation [Fujita 2003, PMID 14560022]
Upstream: MAP3K3 activates (+) IKBKB by phosphorylation [Yang 2001, PMID 11429546]
Upstream: MAP3K7 activates (+) IKBKB by phosphorylation [Shinohara 2005, PMID 16301747]
Upstream: PRKCB activates (+) IKBKB by phosphorylation [Saijo 2002, PMID 12070292]
Downstream: IKBKB inhibits (-) TSC1 by phosphorylation [Lee 2007, PMID 17693255] [Wu 2007, PMID 18075516]
Downstream: IKBKB inhibits (-) the regulation of MAP3K8 by NFKB1 by phosphorylation, acting on NFKB1 [Waterfield 2004, PMID 15199157]
Downstream: IKBKB activates (+) RELA by phosphorylation [Sakurai 2003, PMID 12842894]
Downstream: IKBKB inhibits (-) NFKBIA by phosphorylation [Woronicz 1997, PMID 9346485]
Downstream: IKBKB inhibits (-) NFKBIB by phosphorylation [Woronicz 1997, PMID 9346485]
Downstream: IKBKB inhibits (-) NFKB1 by phosphorylation [Lang 2003, PMID 12482991]
Downstream: IKBKB activates (+) NFKBIA. Extracted automatically from Kegg XML filespath:hsa04620
Downstream: IKBKB regulates (effect not stated) RELA by phosphorylation [Schwabe 2005, PMID 16046471]
Downstream: IKBKB activates (+) DOK1 by phosphorylation [Lee 2004, PMID 15574499]
Interacts with: HSP90AB1 (Y2H) [PMID 14743216, 17145710]; HSP90AA1 (Y2H) [PMID 11864612, 14743216, 17145710]; BRINP1 [PMID 14743216]; EPRS1 (Y2H) [PMID 14743216, 17145710]; HNRNPU (Y2H) [PMID 14743216, 17145710]; MARK3 (IP) [PMID 17363905]; IQGAP1 (Y2H) [PMID 14743216, 17145710]; HSPA8 (Y2H) [PMID 14743216, 17145710]; MAP3K14 (Y2H) [PMID 14743216, 17145710]; CDC37 (Y2H) [PMID 11864612, 14743216, 17145710]; CALM3 (IP) [PMID 14743216]; LYZ (Y2H) [PMID 14743216, 17145710]; CLTC (Y2H) [PMID 14743216, 17145710]; NCOA3 (Y2H) [PMID 11971985, 17145710]; IKBKB [PMID 14743216]; IKBKB [PMID 14743216]; IKBKG (Y2H) [PMID 9751060, 14743216, 17145710]; TIMM50 [PMID 14743216]; PRIM1 [PMID 14743216]; PRKCQ [PMID 11120819]; MAVS (Y2H) [PMID 16177806, 17145710]; TUBB [PMID 14743216]; TUBB2B (Y2H) [PMID 14743216, 17145710]; RELA [PMID 10521409]; CHUK (IP) [PMID 9751060, 11971985, 14743216, 16713569]
Interacts with: ACTB (Y2H) [PMID 17145710]; TUBB4A (IP) [PMID 14743216]; HSPA9 (Y2H) [PMID 14743216, 17145710]; HSPA1L (Y2H) [PMID 14743216, 17145710]; STAP2 (IP) [PMID 16365431]; C1QBP (Y2H) [PMID 14743216, 17145710]; MAP4K1 [PMID 16341093]; CREBBP (Y2H) [PMID 17145710]; FLNA (Y2H) [PMID 14743216, 17145710]; HSPA1A (Y2H) [PMID 14743216, 17145710]; PARP1 (Y2H) [PMID 14743216, 17145710, 20301198]; PEBP1 [PMID 11585904]; CCAR2 (Y2H) [PMID 14743216, 17145710]; FOXO3 [PMID 15084260]; NFKBIB (Y2H) [PMID 14743216, 17145710]; NFKBIA (Y2H) [PMID 9520446, 14743216, 17145710]; NFKB2 (Y2H) [PMID 14743216, 17145710]; NFKB1 (IP) [PMID 10469655, 16713569]; MYH10 (Y2H) [PMID 14743216, 17145710]; SMARCC1 (Y2H) [PMID 14743216, 17145710]; MAP4K4 [PMID 9520446]; HSPA5 (Y2H) [PMID 14743216, 17145710]; SNAP91 [PMID 14743216]; SRC (Y2H) [PMID 12707358, 17145710]; ELP1 (IP) [PMID 16713569]
Interacts with: MAP3K1 (Y2H) [PMID 16286467, 17145710]; MAP3K3 (Y2H) [PMID 14743216, 17145710]; ACTG1 [PMID 14743216]; TRAF2 (IP) [PMID 16713569]; TP53 (IP) [PMID 19883646]; TUBA3C (Y2H) [PMID 14743216, 17145710]; TSC1 (IP) [PMID 17693255]; GLUL [PMID 14743216]; MAP3K7 [PMID 12547194, 17363973]